glutathione amide:NAD+ oxidoreductase
KEGG reaction R09561

Equation
2 Glutathione amide + NAD+ <=> Glutathione amide disulfide + NADH + H+

Compounds
* NAD+ (C00003, C21H28N7O14P2)
* NADH (C00004, C21H29N7O14P2)
* H+ (C00080, H)
* Glutathione amide (C19689, C10H18N4O5S)
* Glutathione amide disulfide (C19690, C20H34N8O10S2)

Substrate-product pairs
* NAD+ / NADH (RC00001)
* Glutathione amide / Glutathione amide disulfide (RC00011)

Enzymes
* glutathione amide reductase (EC 1.8.1.16)

Cross-references
* RHEA: 27436
